Pathway: CTP biosynthesis via de novo pathway
Organism: Borreliella burgdorferi (strain ATCC 35210 / DSM 4680 / CIP 102532 / B31) (Borrelia burgdorferi)

Class: Pyrimidine metabolism

Sub-pathway: CTP from UDP
Step 2 of 2: CTP synthase, gene pyrG (BB_0575), UniProt O51522, EC 6.3.4.2
  UTP + L-glutamine + ATP + H2O = CTP + L-glutamate + ADP + phosphate + 2 H(+) [RHEA:26426]
  L-glutamine + H2O = L-glutamate + NH4(+) [RHEA:15889]
  UTP + NH4(+) + ATP = CTP + ADP + phosphate + 2 H(+) [RHEA:16597]
  Regulation: Allosterically activated by GTP, when glutamine is the substrate; GTP has no effect on the reaction when ammonia is the substrate. The allosteric effector GTP functions by stabilizing the protein conformation that binds the tetrahedral intermediate(s) formed during glutamine hydrolysis. Inhibited by the product CTP, via allosteric rather than competitive inhibition.
  Evidence for the pathway: by sequence model
